Enzyme: Deleted entry
EC 3.4.13.3
Class: Hydrolases > Acting on peptide bonds (peptidases) > Dipeptidases

[Comment]
Deleted entry: Xaa-His dipeptidase. The activity is covered by EC 3.4.13.18, cytosol nonspecific dipeptidase and EC 3.4.13.20, beta-Ala-His dipeptidase.

[History]
EC 3.4.13.3 created 1961 as EC 3.4.3.3, transferred 1972 to EC 3.4.13.3, modified 1989 (EC 3.4.13.13 created 1981, incorporated 1992), deleted 2011
